NUP214 (nucleoporin 214kDa)
Signalling relations curated in SPIKE. Organism: Homo sapiens.

- Member of: Nuclear Pore Complex (NPC) (complex)
- Interacts with: NXF1 (IP) [PMID 10668806, 16713569]; SMAD4 [PMID 12917407]; SMAD3 [PMID 12917407]; SMAD2 [PMID 12917407]; APC (Y2H) [PMID 20936779]; EXOC5 (IP) [PMID 16713569]